KLHL18: innate immunity interactions
Curated in InnateDB. Organism: Homo sapiens.

NEDD8 interacts with KLHL18 (physical association). anti tag coimmunoprecipitation, epithelial cell, embryonic kidney cell line, PMID 21145461